A lipid-related gene of Homo sapiens (LIPID MAPS Proteome Database).

Summary: The encoded protein catalyzes the last step of the mitochondrial fatty acid beta-oxidation spiral. Unlike most mitochondrial matrix proteins, it contains a non-cleavable amino-terminal targeting signal. [provided by RefSeq, Jul 2008]
Similarity: Belongs to the thiolase family.
BioCyc pathways: bile acid biosynthesis, neutral pathway; fatty acid beta-oxidation I
GO function: transferase activity, transferring acyl groups other than amino-acyl groups (IEA)
Domains: Thiolase; Thiolase, C-terminal; Thiolase, N-terminal; Thiolase, active site; Thiolase, acyl-enzyme intermediate active site; Thiolase, conserved site; Thiolase-like; Thiolase-like, subgroup

The entry described above is ACAA2, acetyl-CoA acyltransferase 2 (Homo sapiens).